EC 1.17.1.9: formate dehydrogenase (BRENDA) (part 7 of 8)
Reaction: formate + NAD+ = CO2 + NADH + H+

Wang, R.; Zeng, Z.; Guo, H.; Tan, H.; Liu, A.; Zhao, Y.; Chen, L. Over-expression of the Arabidopsis formate dehydrogenase in chloroplasts enhances formaldehyde uptake and metabolism in transgenic tobacco leaves (2018), Planta, 247, 339-354 .
Organisms: Arabidopsis thaliana, Arabidopsis thaliana cv. Xanthi
Protein: FDH1 (Q9S7E4) [Arabidopsis thaliana, Arabidopsis thaliana cv. Xanthi]
Natural substrates and products: formate + NAD+ -> CO2 + NADH + H+ [Arabidopsis thaliana]
Substrates and products: formate + NAD+ -> CO2 + NADH + H+ [Arabidopsis thaliana cv. Xanthi]
Cofactors: NAD+ [Arabidopsis thaliana]
Function: metabolism (formate dehydrogenase is a key enzyme in formaldehyde metabolism by oxidation of HCOOH to CO2, which enters the Calvin cycle to be assimilated into glucose) [Arabidopsis thaliana]; physiological function (the enzyme increases formaldehyde uptake and resistance in transgenic tobacco leaves) [Arabidopsis thaliana]
Localisation: chloroplast [Arabidopsis thaliana]
Source tissue: leaf [Arabidopsis thaliana]; seedling [Arabidopsis thaliana]
Subunits: x * 42000, SDS-PAGE [Arabidopsis thaliana]
pH optimum: 7 (assay at) [Arabidopsis thaliana]
Temperature optimum: 30 °C (assay at) [Arabidopsis thaliana]
Cloning: expressed in Niotiana tabacum leaf chloroplasts [Arabidopsis thaliana]; overexpression in the chloroplasts of transgenic tobacco using a light inducible promote. Overexpression of the Arabidopsis formate dehydrogenase in chloroplasts enhances formaldehyde uptake and metabolism in transgenic tobacco leaves. Overexpression in chloroplasts fails to introduce the carbon flux of HCHO metabolism into the Calvin cycle in transgenic tobacco leaves. However, the overexpression significantly enhances the HCHO metabolism in transgenic leaves. Consequently, the productions of Asn, Gln, oxalate, and HCOOH are notably greater in transgenic leaves than in non-transformed leaves after treatment with HcHO. The increased stomatal conductance and aperture in transgenic leaves might be ascribed to the increased yield of oxalate in the guard cells with overexpressed enzyme in chloroplasts. Accordingly, the transgenic plants exhibit a stronger capacity to absorb gaseous HCHO. The higher proline content in transgenic leaves compared with non-transformed leaves under HCHO stress might be attributable to the excess formate accumulation and Gln production. Consequently, the HCHO-induced oxidative stress is reduced in transgenic leaves [Arabidopsis thaliana]
Names used: FDH [Arabidopsis thaliana]

Altas, N.; Aslan, A.; Karatas, E.; Chronopoulou, E.; Labrou, N.; Binay, B. Heterologous production of extreme alkaline thermostable NAD+-dependent formate dehydrogenase with wide-range pH activity from Myceliophthora thermophila (2017), Process Biochem., 61, 110-118 .
Organisms: Thermothelomyces thermophilus, Thermothelomyces thermophilus ATCC 42464
Protein: MYCTH_110931 (G2QB71) [Thermothelomyces thermophilus, Thermothelomyces thermophilus ATCC 42464]
Substrates and products: CO2 + NADH <=> formate + NAD+ [Thermothelomyces thermophilus, Thermothelomyces thermophilus ATCC 42464]; formate + NAD+ <=> CO2 + NADH + H+ [Thermothelomyces thermophilus, Thermothelomyces thermophilus ATCC 42464]
Cofactors: NAD+ [Thermothelomyces thermophilus]
KM: 0.003 mM for NADH (at pH 6.0 and 35°C) [Thermothelomyces thermophilus]; 0.4 mM for CO2 (at pH 6.0 and 35°C) [Thermothelomyces thermophilus]; 1.2 mM for NAD+ (at pH 10.5 and 35°C) [Thermothelomyces thermophilus]; 7.2 mM for formate (at pH 10.5 and 35°C) [Thermothelomyces thermophilus]
kcat: 0.03 s-1 for NADH (at pH 6.0 and 35°C) [Thermothelomyces thermophilus]; 0.1 s-1 for CO2 (at pH 6.0 and 35°C) [Thermothelomyces thermophilus]; 0.3 s-1 for formate (at pH 10.5 and 35°C) [Thermothelomyces thermophilus]; 0.76 s-1 for NAD+ (at pH 10.5 and 35°C) [Thermothelomyces thermophilus]
kcat/KM: 0.04 mM-1 s-1 for formate (at pH 10.5 and 35°C) [Thermothelomyces thermophilus]; 0.17 mM-1 s-1 for NADH (at pH 6.0 and 35°C) [Thermothelomyces thermophilus]; 0.23 mM-1 s-1 for CO2 (at pH 6.0 and 35°C) [Thermothelomyces thermophilus]; 0.63 mM-1 s-1 for NAD+ (at pH 10.5 and 35°C) [Thermothelomyces thermophilus]
Subunits: x * 42000, SDS-PAGE [Thermothelomyces thermophilus]
pH optimum: 5.5-6.5 (the enzyme displays a sharp pH optimum for the reaction with sodium bicarbonate at pH pH 5.5-6.0) [Thermothelomyces thermophilus]; 10.5 (the enzyme displays a pH optimum for the conversion of formate anion to carbon dioxide at pH pH 10.5) [Thermothelomyces thermophilus]
Temperature optimum: 35 °C [Thermothelomyces thermophilus]
Temperature range: 25-49 °C (about 78% activity at 25°C, 100% activity at 35°C, about 90% activity at 45°C, about 67% activity at 47°C, and about 40% activity at 49°C. No activity at 65°C) [Thermothelomyces thermophilus]
pI: 6.2 (isoelectric focusing) [Thermothelomyces thermophilus]
Thermal stability: 25-48 °C (melting temperature is 48°C. The enzyme remains stable for up to 30 min at 25°C) [Thermothelomyces thermophilus]
Storage: -20°C, glycine buffer, pH 10.5, 30 days, 40% loss of activity [Thermothelomyces thermophilus]; -80°C, glycine buffer, pH 10.5, 30 days, 50% loss of activity [Thermothelomyces thermophilus]; 25°C, glycine buffer, pH 10.5, 30 days, complete loss of activity [Thermothelomyces thermophilus]; 4°C, glycine buffer, pH 10.5, 30 days, 40% loss of activity [Thermothelomyces thermophilus]
Cloning: expressed in Escherichia coli BL21(DE3) cells [Thermothelomyces thermophilus]
Purification: His-Trap column chromatography [Thermothelomyces thermophilus]
Names used: FDH [Thermothelomyces thermophilus]; NAD+-dependent formate dehydrogenase [Thermothelomyces thermophilus]

Takacs, M.; Makhlynets, O.V.; Tolbert, P.L.; Korendovych, I.V. Secretion of functional formate dehydrogenase in Pichia pastoris (2017), Protein Eng. Des. Sel., 30, 381-386 .
Organisms: [Candida] boidinii
Protein: FDH1 (O13437)
Natural substrates and products: formate + NAD+ -> CO2 + NADH + H+
Cofactors: NAD+
Subunits: x * 45000, SDS-PAGE
Molecular weight: 45000 Da (SDS-PAGE)
pH optimum: 7 (assay at)
Temperature optimum: 22 °C (assay at)
Stability: the enzyme activity remains constant after prolonged growth at 29°C
Cloning: a tagged, functional enzyme can be continuously secreted by Pichia pastoris. The protein can be easily separated from the growth media using Ni-NTA resin and the activity of the enzyme remains constant even after prolonged growth at 29°C; expressed in Escherichia coli BL21(DE3) cells and Pichia pastoris GS115 cells
Purification: Ni-NTA column chromatography and Q Sepharose column chromatography
Application: biofuel production (NAD+-dependent formate dehydrogenase is capable of the electrochemical reduction of carbon dioxide into formate, which can be ultimately converted to methanol. Enzyme secretion of formate dehydrogenase by yeast is a promising method for creating multi-enzyme devices for biofuel production)
Names used: FDH; NAD+-dependent formate dehydrogenase

Oezguen, G.P.; Ordu, E.B.; Tuetuencue, H.E.; Yelboga, E.; Sessions, R.B.; Guel Karagueler, N. Site saturation mutagenesis applications on Candida methylica formate dehydrogenase (2016), Scientifica, 2016, 4902450 .
Organisms: [Candida] methylica
Natural substrates and products: formate + NAD+ -> CO2 + NADH + H+; formate + NADP+ -> CO2 + NAPDH (NADP+ is a substrate for mutant enzymes only); the wild type enzyme shows no activity with NADP+
Cofactors: NAD+
KM: 0.13 mM for NAD+ (mutant enzyme D195S/Y196A, at pH 8.0 and 25°C); 0.22 mM for NAD+ (mutant enzyme D195S/Q197T, at pH 8.0 and 25°C); 0.62 mM for NAD+ (wild type enzyme, at pH 8.0 and 25°C); 0.7 mM for NAD+ (mutant enzyme D195S/Y196L, at pH 8.0 and 25°C); 1.1 mM for NAD+ (mutant enzyme D195S, at pH 8.0 and 25°C); 1.4 mM for NADP+ (mutant enzyme Q197V, at pH 8.0 and 25°C); 2 mM for NADP+ (mutant enzyme D195S/Y196L, at pH 8.0 and 25°C); 2.2 mM for NADP+ (mutant enzyme D195S/Q197V, at pH 8.0 and 25°C); 2.3 mM for NAD+ (mutant enzyme D195S/Y196S, at pH 8.0 and 25°C); 3.3 mM for NAD+ (mutant enzyme Q197V, at pH 8.0 and 25°C); 3.9 mM for NAD+ (mutant enzyme D195S/Q197V, at pH 8.0 and 25°C); 4.6 mM for NADP+ (mutant enzyme D195S/Q197T, at pH 8.0 and 25°C); 4.75 mM for formate (wild type enzyme, at pH 8.0 and 25°C); 5 mM for NADP+ (mutant enzyme D195S, at pH 8.0 and 25°C); 8.2 mM for NADP+ (mutant enzyme D195S/Y196S, at pH 8.0 and 25°C); 8.5 mM for NADP+ (mutant enzyme D195S/Y196A, at pH 8.0 and 25°C)
kcat: 0.01 s-1 for NADP+ (mutant enzyme D195S/Q197V, at pH 8.0 and 25°C); 0.03 s-1 for NADP+ (mutant enzyme Q197V, at pH 8.0 and 25°C); 0.04 s-1 for NADP+ (mutant enzyme D195S, at pH 8.0 and 25°C); 0.1 s-1 for NADP+ (mutant enzyme D195S/Y196L, at pH 8.0 and 25°C); 0.16 s-1 for NAD+ (mutant enzyme D195S/Q197V, at pH 8.0 and 25°C); 0.16 s-1 for NADP+ (mutant enzyme D195S/Y196S, at pH 8.0 and 25°C); 0.17 s-1 for NADP+ (mutant enzyme D195S/Y196A, at pH 8.0 and 25°C); 0.2 s-1 for NAD+ (wild type enzyme, at pH 8.0 and 25°C); 0.2 s-1 for NAD+ (mutant enzyme D195S/Q197T, at pH 8.0 and 25°C); 0.2 s-1 for NAD+ (mutant enzyme D195S/Y196A, at pH 8.0 and 25°C); 0.2 s-1 for NAD+ (mutant enzyme D195S/Y196L, at pH 8.0 and 25°C); 0.2 s-1 for NAD+ (mutant enzyme D195S/Y196S, at pH 8.0 and 25°C); 0.22 s-1 for NAD+ (mutant enzyme D195S, at pH 8.0 and 25°C); 0.22 s-1 for NAD+ (mutant enzyme Q197V, at pH 8.0 and 25°C); 0.26 s-1 for NADP+ (mutant enzyme D195S/Q197T, at pH 8.0 and 25°C); 1.1 s-1 for formate (wild type enzyme, at pH 8.0 and 25°C)
kcat/KM: 0.24 mM-1 s-1 for formate (wild type enzyme, at pH 8.0 and 25°C); 4.5 mM-1 s-1 for NADP+ (mutant enzyme D195S/Q197V, at pH 8.0 and 25°C); 8 mM-1 s-1 for NADP+ (mutant enzyme D195S, at pH 8.0 and 25°C); 18 mM-1 s-1 for NADP+ (mutant enzyme Q197V, at pH 8.0 and 25°C); 19 mM-1 s-1 for NADP+ (mutant enzyme D195S/Y196S, at pH 8.0 and 25°C); 20 mM-1 s-1 for NADP+ (mutant enzyme D195S/Y196A, at pH 8.0 and 25°C); 40 mM-1 s-1 for NAD+ (mutant enzyme D195S/Q197V, at pH 8.0 and 25°C); 50 mM-1 s-1 for NADP+ (mutant enzyme D195S/Y196L, at pH 8.0 and 25°C); 56 mM-1 s-1 for NADP+ (mutant enzyme D195S/Q197T, at pH 8.0 and 25°C); 60 mM-1 s-1 for NAD+ (mutant enzyme Q197V, at pH 8.0 and 25°C); 90 mM-1 s-1 for NAD+ (mutant enzyme D195S/Y196S, at pH 8.0 and 25°C); 220 mM-1 s-1 for NAD+ (mutant enzyme D195S, at pH 8.0 and 25°C); 260 mM-1 s-1 for NAD+ (mutant enzyme D195S/Y196L, at pH 8.0 and 25°C); 320 mM-1 s-1 for NAD+ (wild type enzyme, at pH 8.0 and 25°C); 900 mM-1 s-1 for NAD+ (mutant enzyme D195S/Q197T, at pH 8.0 and 25°C); 1460 mM-1 s-1 for NAD+ (mutant enzyme D195S/Y196A, at pH 8.0 and 25°C)
Variants: D195S (the mutant with decreased activity with NAD+ compared to the wild type enzyme also shows activity with NADP+); D195S/Q197T (the mutant with increased activity with NAD+ compared to the wild type enzyme also shows activity with NADP+); D195S/Q197V (the mutant with decreased activity with NAD+ compared to the wild type enzyme also shows activity with NADP+); D195S/Y196A (the mutant with increased activity with NAD+ compared to the wild type enzyme also shows activity with NADP+); D195S/Y196L (the mutant with decreased activity with NAD+ compared to the wild type enzyme also shows activity with NADP+); D195S/Y196S (the mutant with decreased activity with NAD+ compared to the wild type enzyme also shows activity with NADP+); Q197V (the mutant with decreased activity with NAD+ compared to the wild type enzyme also shows activity with NADP+)
Cloning: expressed in Escherichia coli BL21(DE3) cells
Names used: FDH; NAD+-dependent formate dehydrogenase

Ikeyama, S.; Katagiri, T.; Amao, Y. The improvement of formic acid production from CO2 with visible-light energy and formate dehydrogenase by the function of the viologen derivative with carbamoylmethyl group as an electron carrier (2017), J. Photochem. Photobiol. A, 358, 362-267 .
Organisms: [Candida] boidinii
Protein: FDH1 (O13437)
Application: synthesis (Formate dehydrogenase is a biocatalyst for converting CO2 to formic acid in ambient conditions. For improvement of the formic acid production efficiency with this system, the enhancement of electron relay processes among a photosensitizer, an electron carrier and formate dehydrogenase is required. By using viologen derivatives with carbamoyl group, 1,1'-dicarbamoylmethyl-4,4'-bipyridinium diiodide and 1-carbamoylmethyl-1'-methyl-4,4'-bipyridinium diiodide the effective formic acid production in the system of water-soluble zinc porphyrin and formate dehydrogenase is improved compared with that of methylviologen)

Altas, N.; Aslan, A.; Karatas, E.; Chronopoulou, E.; Labrou, N.; Binay, B. Heterologous production of extreme alkaline thermostable NAD+-dependent formate dehydrogenase with wide-range pH activity from Myceliophthora thermophila (2017), Proc. Biochem., 61, 110-118 .
Organisms: Thermothelomyces thermophilus, Thermothelomyces thermophilus ATCC 42464
Protein: MYCTH_110931 (G2QB71) [Thermothelomyces thermophilus, Thermothelomyces thermophilus ATCC 42464]
Substrates and products: formate + NAD+ <=> CO2 + NADH + H+ [Thermothelomyces thermophilus, Thermothelomyces thermophilus ATCC 42464]
Cofactors: NAD+ [Thermothelomyces thermophilus]; NADH [Thermothelomyces thermophilus]
KM: 0.18 mM for NADH (25°C, pH not specified in the publication) [Thermothelomyces thermophilus]; 0.43 mM for CO2 (25°C, pH not specified in the publication) [Thermothelomyces thermophilus]; 1.2 mM for NAD+ (25°C, pH not specified in the publication) [Thermothelomyces thermophilus]; 7.2 mM for formate (25°C, pH not specified in the publication) [Thermothelomyces thermophilus]
kcat: 0.03 s-1 for NADH (25°C, pH not specified in the publication) [Thermothelomyces thermophilus]; 0.1 s-1 for CO2 (25°C, pH not specified in the publication) [Thermothelomyces thermophilus]; 0.32 s-1 for formate (25°C, pH not specified in the publication) [Thermothelomyces thermophilus]; 0.76 s-1 for NAD+ (25°C, pH not specified in the publication) [Thermothelomyces thermophilus]
kcat/KM: 0.04 mM-1 s-1 for formate (25°C, pH not specified in the publication) [Thermothelomyces thermophilus]; 0.17 mM-1 s-1 for NADH (25°C, pH not specified in the publication) [Thermothelomyces thermophilus]; 0.23 mM-1 s-1 for CO2 (25°C, pH not specified in the publication) [Thermothelomyces thermophilus]; 0.63 mM-1 s-1 for NAD+ (25°C, pH not specified in the publication) [Thermothelomyces thermophilus]
pH optimum: 5.5 (conversion of carbon dioxide to formate using as cofactor NADH) [Thermothelomyces thermophilus]; 10.5 (conversion of formate to carbon dioxide) [Thermothelomyces thermophilus]
Temperature optimum: 35 °C [Thermothelomyces thermophilus]
Temperature range: 25-49 °C (25°C: about 75% of maximal activity, 49°C: about 40% of maximal activity) [Thermothelomyces thermophilus]
pI: 6.15 (calculated from sequence) [Thermothelomyces thermophilus]
Thermal stability: 48 °C (Tm-value) [Thermothelomyces thermophilus]
Cloning: expressed in Escherichia coli, as 6His-tagged protein [Thermothelomyces thermophilus]
Application: biofuel production (potential applications in NAD(H)-dependent industrial biocatalysis as well as in the production of renewable fuels and chemicals from carbon dioxide. Formate dehydrogenase from Myceliophthora thermophile possess a huge potential for CO2 reduction or NADH generation and under extreme alkaline conditions) [Thermothelomyces thermophilus]; synthesis (potential applications in NAD(H)-dependent industrial biocatalysis as well as in the production of renewable fuels and chemicals from carbon dioxide. Formate dehydrogenase from Myceliophthora thermophile possess a huge potential for CO2 reduction or NADH generation and under extreme alkaline conditions) [Thermothelomyces thermophilus]

Jaroensuk, J.; Intasian, P.; Kiattisewee, C.; Munkajohnpon, P.; Chunthaboon, P.; Buttranon, S.; Trisrivirat, D.; Wongnate, T.; Maenpuen, S.; Tinikul, R.; Chaiyen, P. Addition of formate dehydrogenase increases the production of renewable alkane from an engineered metabolic pathway (2019), J. Biol. Chem., 294, 11536-11548 .
Organisms: Xanthobacter sp. 91
Substrates and products: formate + NAD+ -> CO2 + NADH + H+; formate + NADP+ -> CO2 + NADPH + H+
Cofactors: NAD+ (the enzyme prefers to use NAD+ as an electron acceptor more than NADP+); NADP+ (the enzyme prefers to use NAD+ as an electron acceptor more than NADP+)
KM: 0.06 mM for NAD+ (at pH 7.0 and 25°C); 9 mM for formate (with NAD+ as cosubstrate, at pH 7.0 and 25°C); 37 mM for NADP+ (at pH 7.0 and 25°C); 100 mM for formate (with NADP+ as cosubstrate, at pH 7.0 and 25°C)
kcat: 0.4 s-1 for NADP+ (at pH 7.0 and 25°C); 0.4 s-1 for formate (with NADP+ as cosubstrate, at pH 7.0 and 25°C); 31 s-1 for NAD+ (at pH 7.0 and 25°C); 31 s-1 for formate (with NAD+ as cosubstrate, at pH 7.0 and 25°C)
kcat/KM: 0.0019 mM-1 s-1 for formate (with NADP+ as cosubstrate, at pH 7.0 and 25°C); 0.011 mM-1 s-1 for NADP+ (at pH 7.0 and 25°C); 3 mM-1 s-1 for formate (with NAD+ as cosubstrate, at pH 7.0 and 25°C); 479 mM-1 s-1 for NAD+ (at pH 7.0 and 25°C)
pH optimum: 6 (the enzyme activity decreases upon pH increases)
Temperature optimum: 45 °C
Cloning: expressed in Escherichia coli BL21(DE3) cells
Names used: FDH

Bulut, H.; Valjakka, J.; Yuksel, B.; Yilmazer, B.; Turunen, O.; Binay, B. Effect of metal ions on the activity of ten NAD-dependent formate dehydrogenases (2020), Protein J., 39, 519-530.
Organisms: Ancylobacter aquaticus, Gelatoporia subvermispora, Moraxella sp., Paracoccus sp. 12-A, Saccharomyces cerevisiae, Thermochaetoides thermophila, Thermothelomyces thermophilus, [Candida] methylica, Thiobacillus sp. KNK65MA, [Candida] boidinii
Protein: fdh607M (Q845T0) [Ancylobacter aquaticus]; CsFDH1 (A9ZNT8) [Gelatoporia subvermispora]; O08375 [Moraxella sp.]; fdh (Q93GW3) [Paracoccus sp. 12-A]; FDH1 (Q08911) [Saccharomyces cerevisiae]; FDH (G0SGU4) [Thermochaetoides thermophila]; fdh65MA (Q76EB7) [Thiobacillus sp. KNK65MA]; FDH1 (O13437) [[Candida] boidinii]
Natural substrates and products: CO2 + NADH + H+ <=> formate + NAD+ [Thiobacillus sp. KNK65MA, Ancylobacter aquaticus, [Candida] boidinii, [Candida] methylica, Gelatoporia subvermispora, Thermochaetoides thermophila, Moraxella sp., Thermothelomyces thermophilus, Paracoccus sp. 12-A, Saccharomyces cerevisiae]; formate + NAD+ <=> CO2 + NADH + H+ [Thiobacillus sp. KNK65MA, Ancylobacter aquaticus, [Candida] boidinii, [Candida] methylica, Gelatoporia subvermispora, Thermochaetoides thermophila, Moraxella sp., Thermothelomyces thermophilus, Paracoccus sp. 12-A, Saccharomyces cerevisiae]
Substrates and products: formate + NAD+ + OH- <=> HCO3- + NADH + H+ [Thiobacillus sp. KNK65MA, Ancylobacter aquaticus, [Candida] boidinii, [Candida] methylica, Gelatoporia subvermispora, Thermochaetoides thermophila, Moraxella sp., Thermothelomyces thermophilus, Paracoccus sp. 12-A, Saccharomyces cerevisiae]; HCO3- + NADH + H+ <=> formate + NAD+ + OH- [Thiobacillus sp. KNK65MA, Ancylobacter aquaticus, [Candida] boidinii, [Candida] methylica, Gelatoporia subvermispora, Thermochaetoides thermophila, Moraxella sp., Thermothelomyces thermophilus, Paracoccus sp. 12-A, Saccharomyces cerevisiae]
Cofactors: NAD+ [Thiobacillus sp. KNK65MA, Ancylobacter aquaticus, [Candida] boidinii, [Candida] methylica, Gelatoporia subvermispora, Thermochaetoides thermophila, Moraxella sp., Thermothelomyces thermophilus, Paracoccus sp. 12-A, Saccharomyces cerevisiae]
Metals and ions: Ca2+ (127% activity at 0.007 mM) [Ancylobacter aquaticus]; Ca2+ (115% activity at 0.007 mM) [Saccharomyces cerevisiae, Thermochaetoides thermophila, Thiobacillus sp. KNK65MA]; Ca2+ (114% activity at 0.005 mM) [Thermothelomyces thermophilus]; Ca2+ (118% activity at 0.003 mM) [[Candida] boidinii]; Cu2+ (130% activity at 0.01 mM) [Ancylobacter aquaticus]; Cu2+ (106% activity at 0.003 mM) [Saccharomyces cerevisiae, Thiobacillus sp. KNK65MA]; Cu2+ (115% activity at 0.003 mM) [Thermothelomyces thermophilus]; Fe3+ (211% activity at 0.003 mM) [Ancylobacter aquaticus]; Fe3+ (117% activity at 0.005 mM) [Moraxella sp.]; Fe3+ (112% activity at 0.005 mM) [Saccharomyces cerevisiae, Thiobacillus sp. KNK65MA]; Fe3+ (120% activity at 0.005 mM) [Thermochaetoides thermophila]; Fe3+ (109% activity at 0.007 mM) [Thermothelomyces thermophilus]; Fe3+ (143% activity at 0.007 mM) [[Candida] boidinii]; Fe3+ (106% activity at 0.01 mM) [[Candida] methylica]; K+ (141% activity at 0.005 mM) [Ancylobacter aquaticus]; K+ (114% activity at 0.01 mM) [Gelatoporia subvermispora]; K+ (113% activity at 0.01 mM) [Paracoccus sp. 12-A]; K+ (120% activity at 0.007 mM) [Saccharomyces cerevisiae, Thiobacillus sp. KNK65MA]; K+ (113% activity at 0.003 mM) [Thermothelomyces thermophilus]; K+ (159% activity at 0.003 mM) [[Candida] boidinii]; Li+ (190% activity at 0.007 mM) [Ancylobacter aquaticus]; Li+ (113% activity at 0.01 mM) [Gelatoporia subvermispora]; Li+ (112% activity at 0.01 mM) [Paracoccus sp. 12-A]; Li+ (124% activity at 0.003 mM) [Saccharomyces cerevisiae, Thiobacillus sp. KNK65MA]; Li+ (126% activity at 0.003 mM) [Thermothelomyces thermophilus]; Li+ (141% activity at 0.003 mM) [[Candida] boidinii]; Mg2+ (202% activity at 0.005 mM) [Ancylobacter aquaticus]; Mg2+ (113% activity at 0.007 mM) [Gelatoporia subvermispora]; Mg2+ (120% activity at 0.01 mM) [Moraxella sp.]; Mg2+ (112% activity at 0.007 mM) [Paracoccus sp. 12-A, Thermochaetoides thermophila]; Mg2+ (107% activity at 0.007 mM) [Saccharomyces cerevisiae, Thiobacillus sp. KNK65MA]; Mg2+ (113% activity at 0.003 mM) [Thermothelomyces thermophilus]; Mg2+ (111% activity at 0.005 mM) [[Candida] boidinii]; Mn2+ (187% activity at 0.007 mM) [Ancylobacter aquaticus]; Mn2+ (123% activity at 0.007 mM) [Moraxella sp.]; Mn2+ (136% activity at 0.005 mM) [Saccharomyces cerevisiae, Thiobacillus sp. KNK65MA]; Mn2+ (127% activity at 0.01 mM) [Thermochaetoides thermophila]; Mn2+ (113% activity at 0.005 mM) [Thermothelomyces thermophilus]; Mn2+ (165% activity at 0.007 mM) [[Candida] boidinii]; Mo6+ (141% activity at 0.003 mM) [Ancylobacter aquaticus]; Mo6+ (120% activity at 0.003 mM) [Gelatoporia subvermispora]; Mo6+ (122% activity at 0.005 mM) [Moraxella sp.]; Mo6+ (119% activity at 0.003 mM) [Paracoccus sp. 12-A]; Mo6+ (122% activity at 0.01 mM) [Thermochaetoides thermophila]; Mo6+ (114% activity at 0.007 mM) [Thermothelomyces thermophilus]; Mo6+ (143% activity at 0.005 mM) [[Candida] boidinii]; not significantly affected by Ca2+ [Gelatoporia subvermispora, Paracoccus sp. 12-A]; not significantly affected by Li+ [Moraxella sp.]; not affected by Mo6+ [Saccharomyces cerevisiae, Thiobacillus sp. KNK65MA]; not significantly affected by K+ [Thermochaetoides thermophila]; not significantly affected by Li+, Na+, Mg2+, Ca2+, Mn2+, and W6+ [[Candida] methylica]; Na+ (128% activity at 0.005 mM) [Ancylobacter aquaticus]; Na+ (114% activity at 0.003 mM) [Gelatoporia subvermispora]; Na+ (114% activity at 0.007 mM) [Moraxella sp.]; Na+ (113% activity at 0.003 mM) [Paracoccus sp. 12-A]; Na+ (113% activity at 0.007 mM) [Saccharomyces cerevisiae, Thiobacillus sp. KNK65MA]; Na+ (106% activity at 0.005 mM) [Thermochaetoides thermophila]; Na+ (109% activity at 0.005 mM) [Thermothelomyces thermophilus]; Na+ (143% activity at 0.003 mM) [[Candida] boidinii]; W6+ (208% activity at 0.007 mM) [Ancylobacter aquaticus]; W6+ (127% activity at 0.003 mM) [Gelatoporia subvermispora]; W6+ (108% activity at 0.01 mM) [Paracoccus sp. 12-A]; W6+ (115% activity at 0.005 mM) [Saccharomyces cerevisiae, Thiobacillus sp. KNK65MA]
Metals and ions: W6+ (116% activity at 0.005 mM) [Thermothelomyces thermophilus]; W6+ (168% activity at 0.003 mM) [[Candida] boidinii]; Zn2+ (154% activity at 0.005 mM) [Ancylobacter aquaticus]; Zn2+ (127% activity at 0.003 mM) [Saccharomyces cerevisiae, Thiobacillus sp. KNK65MA]; Zn2+ (116% activity at 0.005 mM) [Thermothelomyces thermophilus]; Zn2+ (138% activity at 0.003 mM) [[Candida] boidinii]
Inhibitors (-): Ca2+ (90% residual activity at 0.01 mM) [Moraxella sp.]; Cu2+ (61% residual activity at 0.01 mM) [Gelatoporia subvermispora]; Cu2+ (56% residual activity at 0.01 mM) [Moraxella sp.]; Cu2+ (25% residual activity at 0.01 mM) [Paracoccus sp. 12-A]; Cu2+ (92% residual activity at 0.01 mM) [Saccharomyces cerevisiae]; Cu2+ (58% residual activity at 0.01 mM) [Thermochaetoides thermophila]; Cu2+ (60% residual activity at 0.005 mM) [[Candida] boidinii]; Cu2+ (90% residual activity at 0.01 mM) [[Candida] methylica]; Fe3+ (56% residual activity at 0.01 mM) [Gelatoporia subvermispora]; Fe3+ (55% residual activity at 0.01 mM) [Paracoccus sp. 12-A]; K+ (87% residual activity at 0.01 mM) [Moraxella sp.]; K+ (89% residual activity at 0.01 mM) [[Candida] methylica]; Li+ (86% residual activity at 0.01 mM) [Thermochaetoides thermophila]; Mg2+ (76% residual activity at 0.01 mM) [[Candida] boidinii]; Mn2+ (75% residual activity at 0.01 mM) [Gelatoporia subvermispora]; Mn2+ (74% residual activity at 0.01 mM) [Paracoccus sp. 12-A]; Mo6+ (91% residual activity at 0.01 mM) [[Candida] methylica]; Na+ (77% residual activity at 0.01 mM) [Paracoccus sp. 12-A]; Na+ (85% residual activity at 0.005 mM) [Thermothelomyces thermophilus]; W6+ (87% residual activity at 0.01 mM) [Moraxella sp.]; W6+ (80% residual activity at 0.01 mM) [Thermochaetoides thermophila]; Zn2+ (88% residual activity at 0.01 mM) [Ancylobacter aquaticus]; Zn2+ (50% residual activity at 0.01 mM) [Gelatoporia subvermispora]; Zn2+ (65% residual activity at 0.01 mM) [Moraxella sp.]; Zn2+ (19% residual activity at 0.01 mM) [Paracoccus sp. 12-A]; Zn2+ (80% residual activity at 0.007 mM) [Thermochaetoides thermophila]; Zn2+ (73% residual activity at 0.01 mM) [[Candida] methylica]
IC50: 0.01 mM for Zn2+ (at pH 6.5 and 25°C) [Gelatoporia subvermispora]
KM: 0.54 mM for formate (in the presence of 0.01 mM Fe3+, at pH 5.0 and 25°C) [Thermochaetoides thermophila]; 0.66 mM for NAD+ (in the presence of 0.01 mM Fe3+, at pH 5.0 and 25°C) [Thermochaetoides thermophila]; 0.72 mM for NAD+ (in the absence of metal ion, at pH 5.0 and 25°C) [Thermochaetoides thermophila]; 0.93 mM for formate (in the absence of metal ion, at pH 5.0 and 25°C) [Thermochaetoides thermophila]; 0.93 mM for NAD+ (in the presence of 0.005 mM Mg2+, at pH 6.5 and 25°C) [Paracoccus sp. 12-A]; 0.94 mM for NAD+ (in the presence of 0.005 mM Mn2+, at pH 6.5 and 25°C) [Gelatoporia subvermispora]; 1.02 mM for formate (in the presence of 0.005 mM Mn2+, at pH 6.5 and 25°C) [Gelatoporia subvermispora]; 1.02 mM for NAD+ (in the absence of metal ion, at pH 6.5 and 25°C) [Gelatoporia subvermispora]; 1.06 mM for NAD+ (in the absence of metal ion, at pH 5.5 and 25°C) [Moraxella sp.]; 1.075 mM for NAD+ (in the absence of metal ion, at pH 6.5 and 25°C) [Thermothelomyces thermophilus]; 1.16 mM for formate (in the absence of metal ion, at pH 5.5 and 25°C) [Moraxella sp.]; 1.17 mM for NAD+ (in the presence of 0.007 mM W6+, at pH 7.0 and 25°C) [Thiobacillus sp. KNK65MA]; 1.18 mM for NAD+ (in the presence of 0.003 mM Fe3+, at pH 8.0 and 25°C) [[Candida] methylica]; 1.21 mM for NAD+ (in the presence of 0.003 mM Fe3+, at pH 6.0 and 25°C) [Ancylobacter aquaticus]; 1.22 mM for NAD+ (in the presence of 0.007 mM Fe3+, at pH 6.5 and 25°C) [Saccharomyces cerevisiae]; 1.27 mM for formate (in the presence of 0.005 mM Na+, at pH 5.5 and 25°C) [Moraxella sp.]; 1.28 mM for formate (in the presence of 0.003 mM Fe3+, at pH 6.0 and 25°C) [Ancylobacter aquaticus]; 1.28 mM for NAD+ (in the absence of metal ion, at pH 6.0 and 25°C) [Ancylobacter aquaticus]; 1.38 mM for NAD+ (in the absence of metal ion, at pH 8.0 and 25°C) [[Candida] methylica]; 1.4 mM for NAD+ (in the absence of metal ion, at pH 6.5 and 25°C) [Saccharomyces cerevisiae]; 1.5 mM for NAD+ (in the absence of metal ion, at pH 7.4 and 25°C) [[Candida] boidinii]; 1.56 mM for formate (in the absence of metal ion, at pH 6.5 and 25°C) [Gelatoporia subvermispora]; 1.62 mM for NAD+ (in the presence of 0.003 mM W6+, at pH 7.4 and 25°C) [[Candida] boidinii]; 1.63 mM for formate (in the presence of 0.01 mM Mo6+, at pH 6.5 and 25°C) [Thermothelomyces thermophilus]; 1.65 mM for formate (in the presence of 0.003 mM Fe3+, at pH 8.0 and 25°C) [[Candida] methylica]; 1.81 mM for formate (in the absence of metal ion, at pH 8.0 and 25°C) [[Candida] methylica]; 1.9 mM for formate (in the presence of 0.003 mM W6+, at pH 7.4 and 25°C) [[Candida] boidinii]; 1.9 mM for NAD+ (in the presence of 0.005 mM Na+, at pH 5.5 and 25°C) [Moraxella sp.]; 1.973 mM for NAD+ (in the presence of 0.01 mM Mo6+, at pH 6.5 and 25°C) [Thermothelomyces thermophilus]; 2 mM for formate (in the absence of metal ion, at pH 7.4 and 25°C) [[Candida] boidinii]; 2.02 mM for formate (in the absence of metal ion, at pH 6.5 and 25°C) [Thermothelomyces thermophilus]; 2.5-3 mM for formate (in the absence of metal ion, at pH 6.0 and 25°C) [Ancylobacter aquaticus]; 3.05 mM for formate (in the presence of 0.005 mM Mg2+, at pH 6.5 and 25°C) [Paracoccus sp. 12-A]; 3.1 mM for formate (in the presence of 0.007 mM Fe3+, at pH 6.5 and 25°C) [Saccharomyces cerevisiae]; 3.2 mM for formate (in the absence of metal ion, at pH 6.5 and 25°C) [Saccharomyces cerevisiae]; 3.53 mM for formate (in the absence of metal ion, at pH 6.5 and 25°C) [Paracoccus sp. 12-A]; 3.9 mM for formate (in the presence of 0.007 mM W6+, at pH 7.0 and 25°C) [Thiobacillus sp. KNK65MA]; 5 mM for formate (in the absence of metal ion, at pH 7.0 and 25°C) [Thiobacillus sp. KNK65MA]; 5.38 mM for NAD+ (in the absence of metal ion, at pH 7.0 and 25°C) [Thiobacillus sp. KNK65MA]; 7.58 mM for NAD+ (in the absence of metal ion, at pH 6.5 and 25°C) [Paracoccus sp. 12-A]
kcat: 840 s-1 for formate (in the absence of metal ion, at pH 6.5 and 25°C) [Saccharomyces cerevisiae]; 900 s-1 for formate (in the presence of 0.007 mM Fe3+, at pH 6.5 and 25°C) [Saccharomyces cerevisiae]; 950 s-1 for formate (in the absence of metal ion, at pH 7.4 and 25°C) [[Candida] boidinii]; 1070 s-1 for NAD+ (in the absence of metal ion, at pH 5.0 and 25°C) [Thermochaetoides thermophila]; 1100 s-1 for formate (in the presence of 0.003 mM W6+, at pH 7.4 and 25°C) [[Candida] boidinii]; 1140 s-1 for NAD+ (in the presence of 0.01 mM Fe3+, at pH 5.0 and 25°C) [Thermochaetoides thermophila]; 1200 s-1 for formate (in the absence of metal ion, at pH 6.5 and 25°C) [Thermothelomyces thermophilus]; 1290 s-1 for formate (in the presence of 0.01 mM Mo6+, at pH 6.5 and 25°C) [Thermothelomyces thermophilus]; 1590 s-1 for NAD+ (in the absence of metal ion, at pH 6.0 and 25°C) [Ancylobacter aquaticus]; 1630 s-1 for NAD+ (in the presence of 0.01 mM Mo6+, at pH 6.5 and 25°C) [Thermothelomyces thermophilus]; 1630 s-1 for formate (in the absence of metal ion, at pH 6.5 and 25°C) [Paracoccus sp. 12-A]; 1680 s-1 for NAD+ (in the absence of metal ion, at pH 6.5 and 25°C) [Thermothelomyces thermophilus]; 1680 s-1 for NAD+ (in the presence of 0.005 mM Mg2+, at pH 6.5 and 25°C) [Paracoccus sp. 12-A]; 1760 s-1 for NAD+ (in the presence of 0.003 mM Fe3+, at pH 6.0 and 25°C) [Ancylobacter aquaticus]; 1910 s-1 for formate (in the absence of metal ion, at pH 5.0 and 25°C) [Thermochaetoides thermophila]; 1970 s-1 for NAD+ (in the absence of metal ion, at pH 8.0 and 25°C) [[Candida] methylica]; 1980 s-1 for formate (in the presence of 0.005 mM Mg2+, at pH 6.5 and 25°C) [Paracoccus sp. 12-A]; 2040 s-1 for NAD+ (in the presence of 0.003 mM Fe3+, at pH 8.0 and 25°C) [[Candida] methylica]; 2160 s-1 for NAD+ (in the absence of metal ion, at pH 6.5 and 25°C) [Paracoccus sp. 12-A]; 2310 s-1 for formate (in the presence of 0.01 mM Fe3+, at pH 5.0 and 25°C) [Thermochaetoides thermophila]; 2400 s-1 for NAD+ (in the absence of metal ion, at pH 7.0 and 25°C) [Thiobacillus sp. KNK65MA]; 2480 s-1 for formate (in the absence of metal ion, at pH 8.0 and 25°C) [[Candida] methylica]; 2800 s-1 for NAD+ (in the absence of metal ion, at pH 6.5 and 25°C) [Gelatoporia subvermispora]; 2910 s-1 for formate (in the presence of 0.003 mM Fe3+, at pH 8.0 and 25°C) [[Candida] methylica]; 2920 s-1 for NAD+ (in the presence of 0.007 mM W6+, at pH 7.0 and 25°C) [Thiobacillus sp. KNK65MA]; 3960 s-1 for NAD+ (in the presence of 0.005 mM Mn2+, at pH 6.5 and 25°C) [Gelatoporia subvermispora]; 4200 s-1 for formate (in the absence of metal ion, at pH 6.5 and 25°C) [Gelatoporia subvermispora]; 4200 s-1 for NAD+ (in the absence of metal ion, at pH 5.5 and 25°C) [Moraxella sp.]; 5100 s-1 for formate (in the absence of metal ion, at pH 6.0 and 25°C) [Ancylobacter aquaticus]; 5600 s-1 for formate (in the presence of 0.005 mM Mn2+, at pH 6.5 and 25°C) [Gelatoporia subvermispora]; 5600 s-1 for formate (in the absence of metal ion, at pH 5.5 and 25°C) [Moraxella sp.]; 6100 s-1 for formate (in the presence of 0.007 mM W6+, at pH 7.0 and 25°C) [Thiobacillus sp. KNK65MA]; 6100 s-1 for formate (in the presence of 0.003 mM Fe3+, at pH 6.0 and 25°C) [Ancylobacter aquaticus]; 6100 s-1 for formate (in the presence of 0.005 mM Na+, at pH 5.5 and 25°C) [Moraxella sp.]; 6720 s-1 for NAD+ (in the presence of 0.005 mM Na+, at pH 5.5 and 25°C) [Moraxella sp.]; 7460 s-1 for formate (in the absence of metal ion, at pH 7.0 and 25°C) [Thiobacillus sp. KNK65MA]; 26200 s-1 for NAD+ (in the absence of metal ion, at pH 7.4 and 25°C) [[Candida] boidinii]; 29200 s-1 for NAD+ (in the presence of 0.003 mM W6+, at pH 7.4 and 25°C) [[Candida] boidinii]; 29800 s-1 for NAD+ (in the presence of 0.007 mM Fe3+, at pH 6.5 and 25°C) [Saccharomyces cerevisiae]; 30200 s-1 for NAD+ (in the absence of metal ion, at pH 6.5 and 25°C) [Saccharomyces cerevisiae]
Subunits: x * 45000, SDS-PAGE [Thiobacillus sp. KNK65MA, Ancylobacter aquaticus, [Candida] methylica, Moraxella sp., Paracoccus sp. 12-A]; x * 41000, SDS-PAGE [[Candida] boidinii]; x * 40000, SDS-PAGE [Gelatoporia subvermispora, Thermochaetoides thermophila]; x * 42000, SDS-PAGE [Thermothelomyces thermophilus, Saccharomyces cerevisiae]
Cloning: expressed in Escherichia coli BL21(DE3) cells [Ancylobacter aquaticus, Gelatoporia subvermispora, Moraxella sp., Paracoccus sp. 12-A, Saccharomyces cerevisiae, Thermochaetoides thermophila, Thermothelomyces thermophilus, Thiobacillus sp. KNK65MA, [Candida] boidinii, [Candida] methylica]
Purification: Ni-NTA agarose column chromatography [Ancylobacter aquaticus, Gelatoporia subvermispora, Moraxella sp., Paracoccus sp. 12-A, Saccharomyces cerevisiae, Thermochaetoides thermophila, Thermothelomyces thermophilus, Thiobacillus sp. KNK65MA, [Candida] boidinii, [Candida] methylica]
Names used: FDH [Thiobacillus sp. KNK65MA, Ancylobacter aquaticus, [Candida] boidinii, [Candida] methylica, Gelatoporia subvermispora, Thermochaetoides thermophila, Moraxella sp., Thermothelomyces thermophilus, Paracoccus sp. 12-A, Saccharomyces cerevisiae]; NAD-dependent formate dehydrogenase [Thiobacillus sp. KNK65MA, Ancylobacter aquaticus, [Candida] boidinii, [Candida] methylica, Gelatoporia subvermispora, Thermochaetoides thermophila, Moraxella sp., Thermothelomyces thermophilus, Paracoccus sp. 12-A, Saccharomyces cerevisiae]